Glutathione metabolism in Pseudomonas aeruginosa (strain ATCC 15692 / DSM 22644 / CIP 104116 / JCM 14847 / LMG 12228 / 1C / PRS 101 / PAO1)

Class: Sulfur metabolism

Member: Glutathione hydrolase proenzyme, gene ggt (PA1338), UniProt Q9I406, EC 3.4.19.13, 2.3.2.2
  an N-terminal (5-L-glutamyl)-[peptide] + an alpha-amino acid = 5-L-glutamyl amino acid + an N-terminal L-alpha-aminoacyl-[peptide] [RHEA:23904]
  glutathione + H2O = L-cysteinylglycine + L-glutamate [RHEA:28807]
  an S-substituted glutathione + H2O = an S-substituted L-cysteinylglycine + L-glutamate [RHEA:59468]
  Location: Periplasm
